MetaCyc pathway class: (3E)-4,8-dimethylnona-1,3,7-triene biosynthesis

ModelSEED biochemistry holds 7 reactions in this class.

Broader classes: Sesquiterpenoid Biosynthesis; Terpenoid Biosynthesis; Secondary Metabolite Biosynthesis

Pathways whose reactions all fall in this class (2):
- (3E)-4,8-dimethylnona-1,3,7-triene biosynthesis I (5 reactions)
- (3E)-4,8-dimethylnona-1,3,7-triene biosynthesis II (2 reactions)